ENSA: pathway-derived functional interactions
Reactome functional interaction network. Organism: Homo sapiens.

- ENSA is acted on by [catalysis] MASTL.
- ENSA is functionally linked, without direction, to [same complex, shared input] PPP2R2D.